Pathway figure: Reductive stress in glutaminolysis
Paper: Role of Reductive versus Oxidative Stress in Tumor Progression and Anticancer Drug Resistance. Kyung-Soo Chun, et al. Cells. 2021 Apr;10(4):758. PMC8065762, F5
Candidate Homo sapiens genes, from OCR of the figure and alias matching: IDH1, GLS, IDH2
Candidate Mus musculus genes, from OCR of the figure and alias matching: Idh1, Gls, Idh2, Cle

Caption: Reductive stress in glutaminolysis. Glutaminolysis is a metabolic pathway that involves the deamination of glutamine by GLS, yielding glutamate and ammonia. Glutamate is then converted to α-ketoglutarate, a TCA cycle intermediate. Glutamine supports the production of GSH and NADPH, which are two major reducing powers in the cells. IDHs catalyze the oxidative decarboxylation of isocitrate to α-ketoglutarate and reduce NADP+ to NADPH. In general, IDH1 is predominantly present in the cytosol and IDH2 is localized in the mitochondria. The generated GSH and NADPH mitigate intracellular ROS production.
